EC 2.8.3.16: formyl-CoA transferase (BRENDA) (part 2 of 2)

Protein in Herminiimonas arsenicoxydans: frc1 (A4G241), frc2 (A4G242) (frc1 (A4G241): frcA gene; frc2 (A4G242): frcB gene) [Khammar 2008]
Natural substrates and products in Herminiimonas arsenicoxydans: formyl-CoA + oxalate -> formate + oxalyl-CoA (oxalate is a highly oxidized compound that may be used as C- and energy sources by oxalotrophic bacteria) [Khammar 2008]
Substrates and products in Herminiimonas arsenicoxydans: formyl-CoA + oxalate -> formate + oxalyl-CoA [Khammar 2008]
Source tissue in Herminiimonas arsenicoxydans: enrichment culture (oxalate enrichment culture) [Khammar 2008]; soil (soil samples are collected below the Ca-oxalate producing trees Milicia excelsa and Afzelia africana and in a similar soil distant from trees) [Khammar 2008]
Cloning in Herminiimonas arsenicoxydans: expression in Escherichia coli XL1 [Khammar 2008]
Application in Herminiimonas arsenicoxydans: environmental protection (bacterial oxalate-degrading function, microbiological processes are considered as the main oxalate sinks in natural environments, in soil oxalate from fungi, plant root exudates and decaying plant tissues display powerful metal chelating properties. Oxalate takes part in plant nutrition status by increasing the availability of phosphate and other poorly soluble micro-nutriments, through its ability to complex and remove excess metal cations. It also plays an important role in the detoxification of heavy metals in the vicinity of plant roots.) [Khammar 2008]; medicine (bacterial oxalate-degrading function, in humans an accumulation of oxalic acid can result in a number of pathologic conditions, including hyperoxaluria, urolithiasis, renal failure, cardiomyopathy and cardiac conductance disorders) [Khammar 2008]; molecular biology (use of the frc gene as template for PCR to detect oxalotrophic bacteria) [Khammar 2008]
Names used in Herminiimonas arsenicoxydans: formyl-CoA-transferase [Khammar 2008]

Protein in Janthinobacterium sp. Marseille: A6T0J2 (caiB3 gene) [Khammar 2008]
Natural substrates and products in Janthinobacterium sp. Marseille: formyl-CoA + oxalate -> formate + oxalyl-CoA (oxalate is a highly oxidized compound that may be used as C- and energy sources by oxalotrophic bacteria) [Khammar 2008]
Substrates and products in Janthinobacterium sp. Marseille: formyl-CoA + oxalate -> formate + oxalyl-CoA [Khammar 2008]
Source tissue in Janthinobacterium sp. Marseille: enrichment culture (oxalate enrichment culture) [Khammar 2008]; soil (soil samples are collected below the Ca-oxalate producing trees Milicia excelsa and Afzelia africana and in a similar soil distant from trees) [Khammar 2008]
Cloning in Janthinobacterium sp. Marseille: expression in Escherichia coli XL1 [Khammar 2008]
Application in Janthinobacterium sp. Marseille: environmental protection (bacterial oxalate-degrading function, microbiological processes are considered as the main oxalate sinks in natural environments, in soil oxalate from fungi, plant root exudates and decaying plant tissues display powerful metal chelating properties. Oxalate takes part in plant nutrition status by increasing the availability of phosphate and other poorly soluble micro-nutriments, through its ability to complex and remove excess metal cations. It also plays an important role in the detoxification of heavy metals in the vicinity of plant roots.) [Khammar 2008]; medicine (bacterial oxalate-degrading function, in humans an accumulation of oxalic acid can result in a number of pathologic conditions, including hyperoxaluria, urolithiasis, renal failure, cardiomyopathy and cardiac conductance disorders) [Khammar 2008]; molecular biology (use of the frc gene as template for PCR to detect oxalotrophic bacteria) [Khammar 2008]
Names used in Janthinobacterium sp. Marseille: formyl-CoA-transferase [Khammar 2008]

Protein in Paraburkholderia xenovorans: frc (Q13RQ4) (LB400, frc gene) [Khammar 2008]
Natural substrates and products in Paraburkholderia xenovorans: formyl-CoA + oxalate -> formate + oxalyl-CoA (oxalate is a highly oxidized compound that may be used as C- and energy sources by oxalotrophic bacteria) [Khammar 2008]
Substrates and products in Paraburkholderia xenovorans: formyl-CoA + oxalate -> formate + oxalyl-CoA [Khammar 2008]
Source tissue in Paraburkholderia xenovorans: enrichment culture (oxalate enrichment culture) [Khammar 2008]; soil (soil samples are collected below the Ca-oxalate producing trees Milicia excelsa and Afzelia africana and in a similar soil distant from trees) [Khammar 2008]
Cloning in Paraburkholderia xenovorans: expression in Escherichia coli XL1 [Khammar 2008]
Application in Paraburkholderia xenovorans: environmental protection (bacterial oxalate-degrading function, microbiological processes are considered as the main oxalate sinks in natural environments, in soil oxalate from fungi, plant root exudates and decaying plant tissues display powerful metal chelating properties. Oxalate takes part in plant nutrition status by increasing the availability of phosphate and other poorly soluble micro-nutriments, through its ability to complex and remove excess metal cations. It also plays an important role in the detoxification of heavy metals in the vicinity of plant roots.) [Khammar 2008]; medicine (bacterial oxalate-degrading function, in humans an accumulation of oxalic acid can result in a number of pathologic conditions, including hyperoxaluria, urolithiasis, renal failure, cardiomyopathy and cardiac conductance disorders) [Khammar 2008]; molecular biology (use of the frc gene as template for PCR to detect oxalotrophic bacteria) [Khammar 2008]
Names used in Paraburkholderia xenovorans: formyl-CoA-transferase [Khammar 2008]

Protein in Rhodopseudomonas palustris: frc (Q6N8F8) (CGA009, frc gene) [Khammar 2008]
Natural substrates and products in Rhodopseudomonas palustris: formyl-CoA + oxalate -> formate + oxalyl-CoA (oxalate is a highly oxidized compound that may be used as C- and energy sources by oxalotrophic bacteria) [Khammar 2008]
Substrates and products in Rhodopseudomonas palustris: formyl-CoA + oxalate -> formate + oxalyl-CoA [Khammar 2008]
Source tissue in Rhodopseudomonas palustris: enrichment culture (oxalate enrichment culture) [Khammar 2008]; soil (soil samples are collected below the Ca-oxalate producing trees Milicia excelsa and Afzelia africana and in a similar soil distant from trees) [Khammar 2008]
Cloning in Rhodopseudomonas palustris: expression in Escherichia coli XL1 [Khammar 2008]
Application in Rhodopseudomonas palustris: environmental protection (bacterial oxalate-degrading function, microbiological processes are considered as the main oxalate sinks in natural environments, in soil oxalate from fungi, plant root exudates and decaying plant tissues display powerful metal chelating properties. Oxalate takes part in plant nutrition status by increasing the availability of phosphate and other poorly soluble micro-nutriments, through its ability to complex and remove excess metal cations. It also plays an important role in the detoxification of heavy metals in the vicinity of plant roots.) [Khammar 2008]; medicine (bacterial oxalate-degrading function, in humans an accumulation of oxalic acid can result in a number of pathologic conditions, including hyperoxaluria, urolithiasis, renal failure, cardiomyopathy and cardiac conductance disorders) [Khammar 2008]; molecular biology (use of the frc gene as template for PCR to detect oxalotrophic bacteria) [Khammar 2008]
Names used in Rhodopseudomonas palustris: formyl-CoA-transferase [Khammar 2008]

Protein in Shigella flexneri: frc (P69903) (2a strain 301, frc gene) [Khammar 2008]
Natural substrates and products in Shigella flexneri: formyl-CoA + oxalate -> formate + oxalyl-CoA (oxalate is a highly oxidized compound that may be used as C- and energy sources by oxalotrophic bacteria) [Khammar 2008]
Substrates and products in Shigella flexneri: formyl-CoA + oxalate -> formate + oxalyl-CoA [Khammar 2008]
Source tissue in Shigella flexneri: enrichment culture (oxalate enrichment culture) [Khammar 2008]; soil (soil samples are collected below the Ca-oxalate producing trees Milicia excelsa and Afzelia africana and in a similar soil distant from trees) [Khammar 2008]
Cloning in Shigella flexneri: expression in Escherichia coli XL1 [Khammar 2008]
Application in Shigella flexneri: environmental protection (bacterial oxalate-degrading function, microbiological processes are considered as the main oxalate sinks in natural environments, in soil oxalate from fungi, plant root exudates and decaying plant tissues display powerful metal chelating properties. Oxalate takes part in plant nutrition status by increasing the availability of phosphate and other poorly soluble micro-nutriments, through its ability to complex and remove excess metal cations. It also plays an important role in the detoxification of heavy metals in the vicinity of plant roots.) [Khammar 2008]; medicine (bacterial oxalate-degrading function, in humans an accumulation of oxalic acid can result in a number of pathologic conditions, including hyperoxaluria, urolithiasis, renal failure, cardiomyopathy and cardiac conductance disorders) [Khammar 2008]; molecular biology (use of the frc gene as template for PCR to detect oxalotrophic bacteria) [Khammar 2008]
Names used in Shigella flexneri: formyl-CoA-transferase [Khammar 2008]

Protein in Streptomyces avermitilis: frc (Q82M40) (MA-4680, frc gene) [Khammar 2008]
Natural substrates and products in Streptomyces avermitilis: formyl-CoA + oxalate -> formate + oxalyl-CoA (oxalate is a highly oxidized compound that may be used as C- and energy sources by oxalotrophic bacteria) [Khammar 2008]
Substrates and products in Streptomyces avermitilis: formyl-CoA + oxalate -> formate + oxalyl-CoA [Khammar 2008]
Source tissue in Streptomyces avermitilis: enrichment culture (oxalate enrichment culture) [Khammar 2008]; soil (soil samples are collected below the Ca-oxalate producing trees Milicia excelsa and Afzelia africana and in a similar soil distant from trees) [Khammar 2008]
Cloning in Streptomyces avermitilis: expression in Escherichia coli XL1 [Khammar 2008]
Application in Streptomyces avermitilis: environmental protection (bacterial oxalate-degrading function, microbiological processes are considered as the main oxalate sinks in natural environments, in soil oxalate from fungi, plant root exudates and decaying plant tissues display powerful metal chelating properties. Oxalate takes part in plant nutrition status by increasing the availability of phosphate and other poorly soluble micro-nutriments, through its ability to complex and remove excess metal cations. It also plays an important role in the detoxification of heavy metals in the vicinity of plant roots.) [Khammar 2008]; medicine (bacterial oxalate-degrading function, in humans an accumulation of oxalic acid can result in a number of pathologic conditions, including hyperoxaluria, urolithiasis, renal failure, cardiomyopathy and cardiac conductance disorders) [Khammar 2008]; molecular biology (use of the frc gene as template for PCR to detect oxalotrophic bacteria) [Khammar 2008]
Names used in Streptomyces avermitilis: formyl-CoA-transferase [Khammar 2008]

Protein in Streptomyces coelicolor: frc (O87838) (A3, frc gene) [Khammar 2008]
Natural substrates and products in Streptomyces coelicolor: formyl-CoA + oxalate -> formate + oxalyl-CoA (oxalate is a highly oxidized compound that may be used as C- and energy sources by oxalotrophic bacteria) [Khammar 2008]
Substrates and products in Streptomyces coelicolor: formyl-CoA + oxalate -> formate + oxalyl-CoA [Khammar 2008]
Source tissue in Streptomyces coelicolor: enrichment culture (oxalate enrichment culture) [Khammar 2008]; soil (soil samples are collected below the Ca-oxalate producing trees Milicia excelsa and Afzelia africana and in a similar soil distant from trees) [Khammar 2008]
Cloning in Streptomyces coelicolor: expression in Escherichia coli XL1 [Khammar 2008]
Application in Streptomyces coelicolor: environmental protection (bacterial oxalate-degrading function, microbiological processes are considered as the main oxalate sinks in natural environments, in soil oxalate from fungi, plant root exudates and decaying plant tissues display powerful metal chelating properties. Oxalate takes part in plant nutrition status by increasing the availability of phosphate and other poorly soluble micro-nutriments, through its ability to complex and remove excess metal cations. It also plays an important role in the detoxification of heavy metals in the vicinity of plant roots.) [Khammar 2008]; medicine (bacterial oxalate-degrading function, in humans an accumulation of oxalic acid can result in a number of pathologic conditions, including hyperoxaluria, urolithiasis, renal failure, cardiomyopathy and cardiac conductance disorders) [Khammar 2008]; molecular biology (use of the frc gene as template for PCR to detect oxalotrophic bacteria) [Khammar 2008]
Names used in Streptomyces coelicolor: formyl-CoA-transferase [Khammar 2008]

Protein in Xanthobacter autotrophicus: frc (A7ICK2) (Py2, Xaut_0487 gene) [Khammar 2008]
Natural substrates and products in Xanthobacter autotrophicus: formyl-CoA + oxalate -> formate + oxalyl-CoA (oxalate is a highly oxidized compound that may be used as C- and energy sources by oxalotrophic bacteria) [Khammar 2008]
Substrates and products in Xanthobacter autotrophicus: formyl-CoA + oxalate -> formate + oxalyl-CoA [Khammar 2008]
Source tissue in Xanthobacter autotrophicus: enrichment culture (oxalate enrichment culture) [Khammar 2008]; soil (soil samples are collected below the Ca-oxalate producing trees Milicia excelsa and Afzelia africana and in a similar soil distant from trees) [Khammar 2008]
Cloning in Xanthobacter autotrophicus: expression in Escherichia coli XL1 [Khammar 2008]
Application in Xanthobacter autotrophicus: environmental protection (bacterial oxalate-degrading function, microbiological processes are considered as the main oxalate sinks in natural environments, in soil oxalate from fungi, plant root exudates and decaying plant tissues display powerful metal chelating properties. Oxalate takes part in plant nutrition status by increasing the availability of phosphate and other poorly soluble micro-nutriments, through its ability to complex and remove excess metal cations. It also plays an important role in the detoxification of heavy metals in the vicinity of plant roots.) [Khammar 2008]; medicine (bacterial oxalate-degrading function, in humans an accumulation of oxalic acid can result in a number of pathologic conditions, including hyperoxaluria, urolithiasis, renal failure, cardiomyopathy and cardiac conductance disorders) [Khammar 2008]; molecular biology (use of the frc gene as template for PCR to detect oxalotrophic bacteria) [Khammar 2008]
Names used in Xanthobacter autotrophicus: formyl-CoA-transferase [Khammar 2008]

Protein in Xanthomonas sp.: frc gene, but no Ca-oxalate utilization [Khammar 2008]
Natural substrates and products in Xanthomonas sp.: formyl-CoA + oxalate -> formate + oxalyl-CoA (oxalate is a highly oxidized compound that may be used as C- and energy sources by oxalotrophic bacteria) [Khammar 2008]
Substrates and products in Xanthomonas sp.: formyl-CoA + oxalate -> formate + oxalyl-CoA [Khammar 2008]
Source tissue in Xanthomonas sp.: enrichment culture (oxalate enrichment culture) [Khammar 2008]; soil (soil samples are collected below the Ca-oxalate producing trees Milicia excelsa and Afzelia africana and in a similar soil distant from trees) [Khammar 2008]
Cloning in Xanthomonas sp.: expression in Escherichia coli XL1 [Khammar 2008]
Application in Xanthomonas sp.: environmental protection (bacterial oxalate-degrading function, microbiological processes are considered as the main oxalate sinks in natural environments, in soil oxalate from fungi, plant root exudates and decaying plant tissues display powerful metal chelating properties. Oxalate takes part in plant nutrition status by increasing the availability of phosphate and other poorly soluble micro-nutriments, through its ability to complex and remove excess metal cations. It also plays an important role in the detoxification of heavy metals in the vicinity of plant roots.) [Khammar 2008]; medicine (bacterial oxalate-degrading function, in humans an accumulation of oxalic acid can result in a number of pathologic conditions, including hyperoxaluria, urolithiasis, renal failure, cardiomyopathy and cardiac conductance disorders) [Khammar 2008]; molecular biology (use of the frc gene as template for PCR to detect oxalotrophic bacteria) [Khammar 2008]
Names used in Xanthomonas sp.: formyl-CoA-transferase [Khammar 2008]

Protein in Lactobacillus gasseri: gene frc [Azcarate-Peril 2006]; A0A087QB11 (Gasser AM63T) [Lewanika 2007]
Natural substrates and products in Lactobacillus gasseri: formyl-CoA + oxalate <=> formate + oxalyl-CoA (colonic oxalate-degrading bacteria have been shown to play an important role in human kidney stone formation) [Lewanika 2007]
Substrates and products in Lactobacillus gasseri: formyl-CoA + oxalate <=> formate + oxalyl-CoA [Lewanika 2007]
Cloning in Lactobacillus gasseri: gene frc, DNA and amino acid sequence determination and analysis, phylogenetic analysis [Azcarate-Peril 2006]
Application in Lactobacillus gasseri: medicine (potential therapeutic use in managing oxalate kidney stone disease in humans) [Lewanika 2007]
Names used in Lactobacillus gasseri: formyl coenzyme A transferase [Lewanika 2007]; FRC [Lewanika 2007]

Protein in Pseudomonas abietaniphila: A0A1G7S280 (isolated from surfaces of strawberries and spinach) [Lee 2020]
Natural substrates and products in Pseudomonas abietaniphila: formyl-CoA + oxalate -> formate + oxalyl-CoA [Lee 2020]
Function in Pseudomonas abietaniphila: malfunction (the podA- mutant does not inhibit Botrytis infection and oxalate toxicity, the defects are recovered by podA complementation) [Lee 2020]; physiological function (PodA converts oxalate to formate and eliminates oxalate toxicity. Oxalate is a key component of virulent necrotic fungal pathogens. Pseudomonas abietaniphila strain ODB36 exhibits significant plant protective ability, e.g. against Bortrytis cinerea, which causes grey mould disease, on Arabidopsis thaliana (Col-0) leaves. PodA is required for the inhibition of Botrytis infection. Degrading oxalate at the onset of host pathogen interaction blocks the infection process) [Lee 2020]
Subunits in Pseudomonas abietaniphila: x * 42000, recombinant His-tagged enzyme, SDS-PAGE [Lee 2020]
Cloning in Pseudomonas abietaniphila: gene podA, DNA and amino acid sequence determination and analysis, sequence comparisons and phylogenetic analysis, recombinant expression of His-tagged enzyme in Escherichia coli strain BL21(DE3) [Lee 2020]
Purification in Pseudomonas abietaniphila: recombinant His-tagged enzyme from Escherichia coli strain BL21(DE3) by nickel affinity chromatography and dialysis, to near homogeneity [Lee 2020]
Names used in Pseudomonas abietaniphila: podA [Lee 2020]

Protein in Actinobacteria / Firmicutes / Proteobacteria: studied in [Herve 2016]
Natural substrates and products in Actinobacteria / Firmicutes / Proteobacteria: formyl-CoA + oxalate -> formate + oxalyl-CoA [Herve 2016]
Names used in Actinobacteria / Firmicutes / Proteobacteria: formyl-coenzyme A transferase [Herve 2016]; FRC [Herve 2016]

Protein in Lactobacillus acidophilus NCFM: studied in [Azcarate-Peril 2006]
Natural substrates and products in Lactobacillus acidophilus NCFM: formyl-CoA + oxalate -> formate + oxalyl-CoA (the enzyme is required for oxalate degradation together with oxalyl-CoA decarboxylase, EC 4.1.1.8, overview) [Azcarate-Peril 2006]
Substrates and products in Lactobacillus acidophilus NCFM: formyl-CoA + oxalate -> formate + oxalyl-CoA [Azcarate-Peril 2006]

Protein in Lactobacillus gasseri Gasser AM63T: A0A087QB11 (Gasser AM63T) [Lewanika 2007]
Natural substrates and products in Lactobacillus gasseri Gasser AM63T: formyl-CoA + oxalate <=> formate + oxalyl-CoA (colonic oxalate-degrading bacteria have been shown to play an important role in human kidney stone formation) [Lewanika 2007]
Substrates and products in Lactobacillus gasseri Gasser AM63T: formyl-CoA + oxalate <=> formate + oxalyl-CoA [Lewanika 2007]

Protein in Escherichia coli MG1655: MG1655 [Toyota 2008]
Natural substrates and products in Escherichia coli MG1655: formyl-CoA + oxalate -> formate + oxalyl-CoA (YfdW catalyzes the conversion of oxalate into oxalyl-CoA by using formyl-CoA as a donor, YfdW is a formyl-CoA transferase and YfdW appears to be more stringent than the corresponding enzyme (FRC) in Oxalobacter in employing formyl-CoA and oxalate as substrates) [Toyota 2008]
Substrates and products in Escherichia coli MG1655: formyl-CoA + oxalate -> formate + oxalyl-CoA [Toyota 2008]

Protein in Cupriavidus necator JMP 134-1: Q46S72 (JMP 134) [Khammar 2008]
Natural substrates and products in Cupriavidus necator JMP 134-1: formyl-CoA + oxalate -> formate + oxalyl-CoA (oxalate is a highly oxidized compound that may be used as C- and energy sources by oxalotrophic bacteria) [Khammar 2008]
Substrates and products in Cupriavidus necator JMP 134-1: formyl-CoA + oxalate -> formate + oxalyl-CoA [Khammar 2008]

Protein in Oxalobacter formigenes OxB / ATCC 35274: frc (O06644) [Baetz 1992]
Natural substrates and products in Oxalobacter formigenes OxB / ATCC 35274: formyl-CoA + oxalate -> formate + oxalyl-CoA [Baetz 1992]

Protein in Bifidobacterium animalis subsp. lactis: gene frc [Azcarate-Peril 2006]
Cloning in Bifidobacterium animalis subsp. lactis: gene frc, DNA and amino acid sequence determination and analysis, phylogenetic analysis [Azcarate-Peril 2006]

Protein in Acetobacter aceti 1023: frc (A9X6P7) [Mullins 2012]
Natural substrates and products in Acetobacter aceti 1023: formyl-CoA + oxalate -> formate + oxalyl-CoA [Mullins 2012]

Protein in Pseudomonas abietaniphila ODB36: A0A1G7S280 (isolated from surfaces of strawberries and spinach) [Lee 2020]
Natural substrates and products in Pseudomonas abietaniphila ODB36: formyl-CoA + oxalate -> formate + oxalyl-CoA [Lee 2020]

References:
[Baetz 1992] Baetz, A.L.; Allison, M.J. Localization of oxalyl-coenzyme A decarboxylase, and formyl-coenzyme A transferase in Oxalobacter formigenes cells (1992), Syst. Appl. Microbiol., 15, 167-171.
[Azcarate-Peril 2006] Azcarate-Peril, M.A.; Bruno-Barcena, J.M.; Hassan, H.M.; Klaenhammer, T.R. Transcriptional and functional analysis of oxalyl-coenzyme A (CoA) decarboxylase and formyl-CoA transferase genes from Lactobacillus acidophilus (2006), Appl. Environ. Microbiol., 72, 1891-1899.
[Lewanika 2007] Lewanika, T.R.; Reid, S.J.; Abratt, V.R.; MacFarlane, G.T.; MacFarlane, S. Lactobacillus gasseri Gasser AM63T degrades oxalate in a multistage continuous culture simulator of the human colonic microbiota (2007), FEMS Microbiol. Ecol., 61, 110-120.
[Toyota 2008] Toyota, C.G.; Berthold, C.L.; Gruez, A.; Jonsson, S.; Lindqvist, Y.; Cambillau, C.; Richards, N.G. Differential substrate specificity and kinetic behavior of Escherichia coli YfdW and Oxalobacter formigenes formyl coenzyme A transferase (2008), J. Bacteriol., 190, 2556-2564.
[Khammar 2008] Khammar, N.; Martin, G.; Ferro, K.; Job, D.; Aragno, M.; Verrecchia, E. Use of the frc gene as a molecular marker to characterize oxalate-oxidizing bacterial abundance and diversity structure in soil (2008), J. Microbiol. Methods, 76, 120-127.
[Mullins 2012] Mullins, E.A.; Starks, C.M.; Francois, J.A.; Sael, L.; Kihara, D.; Kappock, T.J. Formyl-coenzyme A (CoA):oxalate CoA-transferase from the acidophile Acetobacter aceti has a distinctive electrostatic surface and inherent acid stability (2012), Protein Sci., 21, 686-696.
[Herve 2016] Herve, V.; Junier, T.; Bindschedler, S.; Verrecchia, E.; Junier, P. Diversity and ecology of oxalotrophic bacteria (2016), World J. Microbiol. Biotechnol., 32, 28.
[Lee 2020] Lee, Y.; Choi, O.; Kang, B.; Bae, J.; Kim, S.; Kim, J. Grey mould control by oxalate degradation using non-antifungal Pseudomonas abietaniphila strain ODB36 (2020), Sci. Rep., 10, 1605 .